Mmp16 (MGI:MGI:1276107)
Organism: Mus musculus
Type: Gene Ontology causal activity model

Annotated activities:
- Mmp16 acts causally upstream of or within chondrocyte proliferation [genetic interaction: PMID 18022611]
- Mmp16 acts causally upstream of or within collagen catabolic process [direct assay: PMID 18022611]
- Mmp16 acts causally upstream of or within ossification [genetic interaction: PMID 18022611]
- Mmp16 acts causally upstream of or within embryonic cranial skeleton morphogenesis [genetic interaction: PMID 18022611]
- Mmp16 acts causally upstream of or within bone development (results in development of cranium) [genetic interaction: PMID 18022611]
- Mmp16 acts causally upstream of or within craniofacial suture morphogenesis [genetic interaction: PMID 18022611]
- Mmp16 acts causally upstream of or within endochondral ossification [genetic interaction: PMID 18022611]
- Mmp16 acts causally upstream of or within bone development (results in development of compact bone) [genetic interaction: PMID 18022611]
- Mmp16 acts causally upstream of or within bone development (results in development of palatine bone) [genetic interaction: PMID 18022611]